MNXR186981: reaction in the MetaNetX namespace

Reaction: a reduced two electron carrier + DsrC-disulfide-form = DsrC-L-Cysteine + Acceptor
Not balanced or not checked.
Compounds:
- a reduced two electron carrier (MNXM36; metacycM:Donor-H2), H4*, charge 0, SMILES [H][*]([H])([H])[H]
- DsrC-disulfide-form (MNXM727365; seedM:cpd26984), C6H9N2O2S2*3, charge 1, SMILES [*][NH2+][C@H]1CSSC[C@@H](C([*])=O)N[*]C1=O
- DsrC-L-Cysteine (MNXM744338; seedM:cpd37010), C6H11N2O2S2*3, charge 1, SMILES [*][NH2+][C@@H](CS)C(=O)[*][NH2+][C@@H](C[S-])C([*])=O
- Acceptor (MNXM8975; keggC:C00028)

The same reaction in each source database:
- ModelSEED rxn46634: Donor-H2 + DsrC-disulfide-form = Acceptor + DsrC-L-Cysteine
